Regulon: FabT regulon
Species: Lactobacillus brevis ATCC 367
Database: RegPrecise 3
Biological process: Fatty acid biosynthesis
Effector: Long-chain acyl-ACP
Regulator family: MarR
Regulator locus tag: LVIS_0936
Regulog: FabT - Lactobacillaceae
Regulator type: Transcription factor
Regulation mode: repressor
Size: 13 genes in 1 operons
Method: comparative genomics reconstruction; positions are relative to the first gene's start codon

Regulated operons:
- fabA-fabT-fabH-acpP-fabD-fabG-fabF-accB-fabZ-accC-accD-accA-fabI. Sites: GGTTTGATATTCAAATT at -206 (score 5.3); AGTTTGAACATCAAATT at -55 (score 6). Genes: fabA (LVIS_0937): (3R)-hydroxymyristoyl-[acyl carrier protein] dehydratase (EC 4.2.1.-); fabT (LVIS_0936): Fatty acid biosynthesis transcriptional regulator FabT, MarR family; fabH (LVIS_0935): 3-oxoacyl-[acyl-carrier-protein] synthase, KASIII (EC 2.3.1.41); acpP (LVIS_0934): Acyl carrier protein; fabD (LVIS_0933): Malonyl CoA-acyl carrier protein transacylase (EC 2.3.1.39); fabG (LVIS_0932): 3-oxoacyl-[acyl-carrier protein] reductase (EC 1.1.1.100); fabF (LVIS_0931): 3-oxoacyl-(acyl-carrier-protein) synthase; accB (LVIS_0930): Biotin carboxyl carrier protein of acetyl-CoA carboxylase (EC 6.4.1.2); fabZ (LVIS_0929): (3R)-hydroxymyristoyl-[acyl carrier protein] dehydratase (EC 4.2.1.-); accC (LVIS_0928): Biotin carboxylase of acetyl-CoA carboxylase (EC 6.3.4.14); accD (LVIS_0927): Acetyl-coenzyme A carboxyl transferase beta chain (EC 6.4.1.2); accA (LVIS_0926): Acetyl-coenzyme A carboxyl transferase alpha chain (EC 6.4.1.2); fabI (LVIS_0925): Enoyl-[acyl-carrier-protein] reductase [NADH] (EC 1.3.1.9).
